Oxidative Phosphorylation in Escherichia coli KO11FL
Subsystem of iEKO11_1354, a genome-scale metabolic model of Escherichia coli KO11FL. It holds 49 reactions and 90 genes.

1. ATP synthase (four protons for one ATP) (periplasm), EC 3.6.3.14
   ADP [cytosol] + 4 H+ [periplasm] + Phosphate [cytosol] <=> ATP [cytosol] + H2O [cytosol] + 3 H+ [cytosol]
   Genes: ((EKO11_4609 and EKO11_4608 and EKO11_4607) and (EKO11_4614 and EKO11_4613 and EKO11_4612 and EKO11_4611 and EKO11_4610) and EKO11_4606) or ((EKO11_4609 and EKO11_4608 and EKO11_4607) and (EKO11_4614 and EKO11_4613 and EKO11_4612 and EKO11_4611 and EKO11_4610))

2. Gamma-butyrobetainyl-CoA: carnitine CoA transferase, EC 2.8.3.21
   Gamma-butyrobetainyl-CoA + L-Carnitine <=> L-Carnitinyl-CoA + Gamma-butyrobetaine  (cytosol)
   Genes: EKO11_3874

3. Carnitine-CoA racemase, EC 5.1.1
   L-Carnitinyl-CoA <=> D-carnitinyl-CoA  (cytosol)
   Genes: EKO11_3876

4. Crotonobetainyl-CoA: carnitine CoA transferase, EC 2.8.3.21
   L-Carnitine + Crotonobetainyl-CoA <=> L-Carnitinyl-CoA + Crotonobetaine  (cytosol)
   Genes: EKO11_3874

5. Carnityl-CoA dehydratse, EC 4.2.1.149
   L-Carnitinyl-CoA <=> Crotonobetainyl-CoA + H2O  (cytosol)
   Genes: EKO11_3876

6. Crotonobetaine-CoA Ligase
   ATP + CoA + Crotonobetaine => ADP + Crotonobetainyl-CoA + Phosphate  (cytosol)
   Genes: EKO11_3875

7. Carnitine-CoA Ligase
   ATP + CoA + L-Carnitine => ADP + L-Carnitinyl-CoA + Phosphate  (cytosol)
   Genes: EKO11_3875

8. D-Carnitine-CoA Ligase
   ATP + CoA + D-Carnitine => ADP + D-carnitinyl-CoA + Phosphate  (cytosol)
   Genes: EKO11_3875

9. Cytochrome oxidase bd (ubiquinol-8: 2 protons) (periplasm)
   2 H+ [cytosol] + 0.5 O2 [cytosol] + Ubiquinol-8 [cytosol] => H2O [cytosol] + 2 H+ [periplasm] + Ubiquinone-8 [cytosol]
   Genes: EKO11_2853 and EKO11_2852

10. Cytochrome oxidase bo3 (ubiquinol-8: 4 protons) (periplasm)
   4 H+ [cytosol] + 0.5 O2 [cytosol] + Ubiquinol-8 [cytosol] => H2O [cytosol] + 4 H+ [periplasm] + Ubiquinone-8 [cytosol]
   Genes: EKO11_3417 and EKO11_3416 and EKO11_3415 and EKO11_3414

11. Glycerol-3-phosphate dehydrogenase (ubiquinone-8)
   Glycerol 3-phosphate + Ubiquinone-8 => Dihydroxyacetone phosphate + Ubiquinol-8  (cytosol)
   Genes: (EKO11_1520 and EKO11_1519 and EKO11_1518) or EKO11_0318

12. Glucose dehydrogenase (ubiquinone-8 as acceptor) (periplasm)
   D-Glucose [periplasm] + H2O [periplasm] + Ubiquinone-8 [cytosol] => D-Gluconate [periplasm] + H+ [periplasm] + Ubiquinol-8 [cytosol]
   Genes: EKO11_3792 or EKO11_3048

13. Formate dehydrogenase (quinone-8) (periplasm)
   Formate [periplasm] + 2 H+ [cytosol] + Ubiquinone-8 [cytosol] => CO2 [periplasm] + H+ [periplasm] + Ubiquinol-8 [cytosol]
   Genes: (EKO11_4465 and EKO11_4464 and EKO11_4463) or (EKO11_2346 and EKO11_2345 and EKO11_2344)

14. Hydrogenase (ubiquinone-8: 2 protons) (periplasm)
   Hydrogen [cytosol] + 2 H+ [cytosol] + Ubiquinone-8 [cytosol] => 2 H+ [periplasm] + Ubiquinol-8 [cytosol]
   Genes: (EKO11_2859 and EKO11_2858 and EKO11_2857) or (EKO11_0719 and EKO11_0718 and EKO11_0717 and EKO11_0716) or (EKO11_1055 and EKO11_1054 and EKO11_1247 and EKO11_1052 and EKO11_1051 and EKO11_1050)

15. L-Lactate dehydrogenase (ubiquinone), EC 1.1.2.3
   L-Lactate + Ubiquinone-8 => Pyruvate + Ubiquinol-8  (cytosol)
   Genes: EKO11_0115 or (EKO11_3538 and EKO11_3537 and EKO11_3536)

16. Pyruvate oxidase
   H2O + Pyruvate + Ubiquinone-8 => Acetate + CO2 + Ubiquinol-8  (cytosol)
   Genes: EKO11_2965

17. D-lactate dehydrogenase
   D-Lactate + Ubiquinone-8 => Pyruvate + Ubiquinol-8  (cytosol)
   Genes: EKO11_1621

18. NADH dehydrogenase (ubiquinone-8 & 3 protons) (periplasm), EC 1.6.5.3
   4 H+ [cytosol] + NADH [cytosol] + Ubiquinone-8 [cytosol] => 3 H+ [periplasm] + NAD+ [cytosol] + Ubiquinol-8 [cytosol]
   Genes: EKO11_1491 and EKO11_1490 and EKO11_1489 and EKO11_1488 and EKO11_1487 and EKO11_1486 and EKO11_1485 and EKO11_1484 and EKO11_1483 and EKO11_1482 and EKO11_1481 and EKO11_1480 and EKO11_1479

19. NADH dehydrogenase (ubiquinone-8 )
   H+ + NADH + Ubiquinone-8 => NAD+ + Ubiquinol-8  (cytosol)
   Genes: EKO11_2725

20. NADPH Quinone Reductase (Ubiquinone-8)
   H+ + NADPH + Ubiquinone-8 => NADP+ + Ubiquinol-8  (cytosol)
   Genes: EKO11_0690

21. NAD transhydrogenase, EC 1.6.1.3, 1.6.1.2, 1.6.1.1
   NAD+ + NADPH => NADH + NADP+  (cytosol)
   Genes: EKO11_4350 or (EKO11_2175 and EKO11_2174)

22. Nitrate reductase (Ubiquinol-8) (periplasm)
   2 H+ [cytosol] + Nitrate [cytosol] + Ubiquinol-8 [cytosol] => H2O [cytosol] + 2 H+ [periplasm] + Nitrite [cytosol] + Ubiquinone-8 [cytosol]
   Genes: (EKO11_2355 and EKO11_2354 and EKO11_2624 and EKO11_2625) or (EKO11_2625 and EKO11_2624 and EKO11_2623 and EKO11_2622)

23. Nitrite Reductase (NADH), EC 1.7.1.4, 1.7.1.15
   5 H+ + 3 NADH + Nitrite => 2 H2O + 3 NAD+ + Ammonium  (cytosol)
   Genes: EKO11_0379 and EKO11_0378

24. Polyphosphate kinase
   ATP + Diphosphate <=> ADP + Inorganic triphosphate  (cytosol)
   Genes: EKO11_1233

25. Polyphosphate kinase
   ATP + Phosphate <=> ADP + Diphosphate  (cytosol)
   Genes: EKO11_1233

26. Quinol monooxygenase (Ubiquinol-8)
   2 O2 + Ubiquinol-8 => 2 H+ + 2 Superoxide anion + Ubiquinone-8  (cytosol)
   Genes: EKO11_0689

27. NAD(P) transhydrogenase (periplasm), EC 1.6.1.1
   2 H+ [periplasm] + NADH [cytosol] + NADP+ [cytosol] => 2 H+ [cytosol] + NAD+ [cytosol] + NADPH [cytosol]
   Genes: EKO11_2175 and EKO11_2174

28. Succinate dehydrogenase (irreversible)
   Ubiquinone-8 + Succinate => Fumarate + Ubiquinol-8  (cytosol)
   Genes: EKO11_3158 and EKO11_3157 and EKO11_3156 and EKO11_3155

29. Thioredoxin reductase (NADPH), EC 1.8.1.9, 1.6.4.5
   H+ + NADPH + Oxidized thioredoxin => NADP+ + Reduced thioredoxin  (cytosol)
   Genes: (EKO11_4576 and EKO11_2949) or (EKO11_2949 and EKO11_1151)

30. Cytochrome oxidase bd (menaquinol-8: 2 protons) (periplasm)
   2 H+ [cytosol] + Menaquinol 8 [cytosol] + 0.5 O2 [cytosol] => H2O [cytosol] + 2 H+ [periplasm] + Menaquinone 8 [cytosol]
   Genes: EKO11_2853 and EKO11_2852

31. Glycerol-3-phosphate dehydrogenase (menaquinone-8)
   Glycerol 3-phosphate + Menaquinone 8 => Dihydroxyacetone phosphate + Menaquinol 8  (cytosol)
   Genes: EKO11_1520 and EKO11_1519 and EKO11_1518

32. Dimethyl sulfoxide reductase (Menaquinol 8)
   Dimethyl sulfoxide + Menaquinol 8 => Dimethyl sulfide + H2O + Menaquinone 8  (cytosol)
   Genes: EKO11_2191 and EKO11_2190 and EKO11_2189 and EKO11_2188

33. Formate Dehydrogenase (menaquinone-8) (periplasm)
   Formate [periplasm] + 2 H+ [cytosol] + Menaquinone 8 [cytosol] => CO2 [periplasm] + H+ [periplasm] + Menaquinol 8 [cytosol]
   Genes: (EKO11_2346 and EKO11_2345 and EKO11_2344) or (EKO11_4465 and EKO11_4464 and EKO11_4463)

34. Nitrate reductase (Menaquinol-8) (periplasm)
   2 H+ [cytosol] + Menaquinol 8 [cytosol] + Nitrate [cytosol] => H2O [cytosol] + 2 H+ [periplasm] + Menaquinone 8 [cytosol] + Nitrite [cytosol]
   Genes: (EKO11_2355 and EKO11_2354 and EKO11_2624 and EKO11_2625) or (EKO11_2625 and EKO11_2624 and EKO11_2623 and EKO11_2622)

35. Hydrogenase (menaquinone8: 2 protons) (periplasm)
   Hydrogen [cytosol] + 2 H+ [cytosol] + Menaquinone 8 [cytosol] => 2 H+ [periplasm] + Menaquinol 8 [cytosol]
   Genes: (EKO11_2859 and EKO11_2858 and EKO11_2857) or (EKO11_0719 and EKO11_0718 and EKO11_0717 and EKO11_0716)

36. Quinol monooxygenase (menaquinol 8)
   Menaquinol 8 + 2 O2 => 2 H+ + Menaquinone 8 + 2 Superoxide anion  (cytosol)
   Genes: EKO11_0689

37. L-Lactate dehydrogenase (menaquinone), EC 1.1.2.3
   L-Lactate + Menaquinone 8 => Menaquinol 8 + Pyruvate  (cytosol)
   Genes: EKO11_0115 or (EKO11_3538 and EKO11_3537 and EKO11_3536)

38. Trimethylamine N-oxide reductase (menaquinol 8)
   H+ + Menaquinol 8 + Trimethylamine N-oxide => H2O + Menaquinone 8 + Trimethylamine  (cytosol)
   Genes: EKO11_2191 and EKO11_2190 and EKO11_2189 and EKO11_2188

39. NADH dehydrogenase (menaquinone-8 & 0 protons)
   H+ + Menaquinone 8 + NADH => Menaquinol 8 + NAD+  (cytosol)
   Genes: EKO11_2725

40. Trimethylamine N-oxide reductase (menaquinol 8) (periplasm)
   H+ [periplasm] + Menaquinol 8 [cytosol] + Trimethylamine N-oxide [periplasm] => H2O [periplasm] + Menaquinone 8 [cytosol] + Trimethylamine [periplasm]
   Genes: EKO11_2834 and EKO11_2833

41. NADH dehydrogenase (menaquinone-8 & 3 protons) (periplasm), EC 1.6.5.3
   4 H+ [cytosol] + Menaquinone 8 [cytosol] + NADH [cytosol] => 3 H+ [periplasm] + Menaquinol 8 [cytosol] + NAD+ [cytosol]
   Genes: EKO11_1491 and EKO11_1490 and EKO11_1489 and EKO11_1488 and EKO11_1487 and EKO11_1486 and EKO11_1485 and EKO11_1484 and EKO11_1483 and EKO11_1482 and EKO11_1481 and EKO11_1480 and EKO11_1479

42. Dimethyl sulfoxide reductase (Menaquinol 8) (periplasm)
   Dimethyl sulfoxide [periplasm] + Menaquinol 8 [cytosol] => Dimethyl sulfide [periplasm] + H2O [periplasm] + Menaquinone 8 [cytosol]

43. NADPH Quinone Reductase (Menaquinone-8)
   H+ + Menaquinone 8 + NADPH => Menaquinol 8 + NADP+  (cytosol)
   Genes: EKO11_0690

44. Glycerol-3-phosphate dehydrogenase (demethylmenaquinone-8), EC 1.1.99.5
   2-Demethylmenaquinone 8 + Glycerol 3-phosphate => 2-Demethylmenaquinol 8 + Dihydroxyacetone phosphate  (cytosol)
   Genes: EKO11_1520 and EKO11_1519 and EKO11_1518

45. Trimethylamine N-oxide reductase (demethylmenaquinol 8) (periplasm)
   2-Demethylmenaquinol 8 [cytosol] + H+ [periplasm] + Trimethylamine N-oxide [periplasm] => 2-Demethylmenaquinone 8 [cytosol] + H2O [periplasm] + Trimethylamine [periplasm]
   Genes: EKO11_2834 and EKO11_2833

46. Hydrogenase (Demethylmenaquinone-8: 2 protons) (periplasm), EC 1.18.99.1
   2-Demethylmenaquinone 8 [cytosol] + Hydrogen [cytosol] + 2 H+ [cytosol] => 2-Demethylmenaquinol 8 [cytosol] + 2 H+ [periplasm]
   Genes: (EKO11_2859 and EKO11_2858 and EKO11_2857) or (EKO11_0719 and EKO11_0718 and EKO11_0717 and EKO11_0716)

47. NADH dehydrogenase (demethylmenaquinone-8 & 3 protons) (periplasm), EC 1.6.5.3
   2-Demethylmenaquinone 8 [cytosol] + 4 H+ [cytosol] + NADH [cytosol] => 2-Demethylmenaquinol 8 [cytosol] + 3 H+ [periplasm] + NAD+ [cytosol]
   Genes: EKO11_1491 and EKO11_1490 and EKO11_1489 and EKO11_1488 and EKO11_1487 and EKO11_1486 and EKO11_1485 and EKO11_1484 and EKO11_1483 and EKO11_1482 and EKO11_1481 and EKO11_1480 and EKO11_1479

48. NADH dehydrogenase (demethylmenaquinone-8 & 0 protons)
   2-Demethylmenaquinone 8 + H+ + NADH => 2-Demethylmenaquinol 8 + NAD+  (cytosol)
   Genes: EKO11_2725

49. NADPH Quinone Reductase (2-Demethylmenaquinone-8)
   2-Demethylmenaquinone 8 + H+ + NADPH => 2-Demethylmenaquinol 8 + NADP+  (cytosol)
   Genes: EKO11_0690